Curated chemical-gene interactions, Comparative Toxicogenomics Database
Organism: Tetronarce californica

The compound results in decreased activity of protein:
- ACHE (PMID 17355286)

Compound: Mercuric Chloride (MeSH D008627)
